Ganglioside Gal(Fuc)-GD1b(d20:0)
================================

SwissLipids class SLM:000758449.
Synonyms: alpha-D-galactosyl-(1->3)-[alpha-L-fucosyl-(1->2)]-beta-D-galactosyl-(1->3)-N-acetyl-beta-D-galactosaminyl-(1->4)-[N-acetyl-alpha-neuraminosyl-(2->8)-N-acetyl-alpha-neuraminosyl-(2->3)]-beta-D-galactosyl-(1->4)-beta-D-glucosyl-(1<->1')-ceramide(d20:0)(2-)
Parent class: alpha-D-galactosyl-(1->3)-[alpha-L-fucosyl-(1->2)]-beta-D-galactosyl-(1->3)-N-acetyl-beta-D-galactosaminyl-(1->4)-[N-acetyl-alpha-neuraminosyl-(2->8)-N-acetyl-alpha-neuraminosyl-(2->3)]-beta-D-galactosyl-(1->4)-beta-D-glucosyl-(11')-ceramide(2-)
Formula: C81H137N4O48R
SMILES: [C@@]1(O[C@]([C@@H]([C@H](C1)O)NC(C)=O)([C@@H]([C@@H](CO)O)O)[H])(C([O-])=O)O[C@@H]([C@H]([C@@]2(O[C@](C[C@H](O)[C@H]2NC(=O)C)(C([O-])=O)O[C@H]3[C@H]([C@H](O[C@H]([C@@H]3O)O[C@@H]4[C@H](O[C@H]([C@@H]([C@H]4O)O)OC[C@@H]([C@@H](CCCCCCCCCCCCCCCCC)O)NC(=O)*)CO)CO)O[C@H]5[C@@H]([C@H]([C@H]([C@H](O5)CO)O)O[C@@H]6O[C@@H]([C@@H]([C@@H]([C@H]6O[C@@H]7O[C@H]([C@H]([C@H]([C@@H]7O)O)O)C)O[C@H]8O[C@@H]([C@@H]([C@@H]([C@H]8O)O)O)CO)O)CO)NC(C)=O)[H])O)CO
ChEBI: CHEBI:142190
Lipid structures in the class: 85